Magnesium Sulfate
Homo sapiens, Comparative Toxicogenomics Database, MeSH D008278

Magnesium Sulfate results in increased activity of protein:
- KLK8 (PMID 16800733)
- REN (PMID 1874207)

Magnesium Sulfate results in increased expression of mRNA:
- CXCL8 (PMID 29594315)

Magnesium Sulfate results in decreased expression of mRNA:
- IL1B (PMID 29594315)

Interactions in context:
- Magnesium Sulfate inhibits the reaction [Lipopolysaccharides results in increased secretion of CXCL8 protein] (PMID 16384605)

Effects on cell and tissue processes:
- Magnesium Sulfate results in decreased regulation of heart rate, in Heart (PMID 10561630)
- Calcium inhibits the reaction [Magnesium Sulfate inhibits the reaction [Hydrogen Peroxide results in increased vasoconstriction]], in Placenta (PMID 9465795)
- Magnesium Sulfate inhibits the reaction [Hydrogen Peroxide results in increased vasoconstriction], in Placenta (PMID 9465795)
